SynGO synapse annotation of Sptbn2
GO-CAM causal activity model. Organism: Mus musculus.
Rationale: Fig2C and D: Purkinje cells from betaIII spectrin null mice have a lower spine density in culture. This is verified in intact tissue in Fig3, where betaIII spectrin null mice have a lower spine density in Purkinje neurons while the spines of pyramidal neurons are unaltered. This leads to an overall loss of synapses in the cerebellum as shown in fig4, while synapses in the CA1 of hippocampus are spared. However, betaII spectrin seems to fulfill a similar role in cultured hippocampal neurons (see additional ref PMID 28576936). Experimental description: M&M: "Both WT and beta-III -/- mice were...."

Annotated activities:
1. activity of Sptbn2 [RNAi, cell-based assay, confocal microscopy, electron microscopy, knockout, wide-field fluorescence microscopy: PMID 22090485]
   part of: postsynapse organization (occurs in glutamatergic synapse (part of cerebellum)) [PMID 22090485]

2. activity of Sptbn2 [RNAi, cell-based assay, confocal microscopy, electron microscopy, knockout, wide-field fluorescence microscopy: PMID 22090485]
   part of: postsynapse organization (occurs in parallel fiber to Purkinje cell synapse) [PMID 22090485]

Gene products: Sptbn2